CLDN6
Organism: Homo sapiens
Identifier: P56747
Protein name: Claudin-6

Regulation collected from pathway and interaction resources:
- CD81 (CD81 antigen) acts on CLDN6 [Cellinker; PMID 20375010]
- CLDN19 (Claudin-19) acts on CLDN6 [CellCall, Cellinker, Wang; PMID 28605828]
- TJP1 (Tight junction protein 1) acts on CLDN6 [Cellinker, HPRD, Wang; PMID 10601346]
- TJP2 (Tight junction protein 2) acts on CLDN6 [Cellinker, Wang; PMID 10601346]
- TJP3 (Tight junction protein ZO-3) acts on CLDN6 [Cellinker, Wang; PMID 10601346]
- Transcription factors without a cited paper, each regulates transcription of CLDN6: GATA4 [JASPAR, KEGG, DoRothEA confidence C]

Intercellular roles and location: adhesion, cell adhesion, cell surface, intracellular, plasma membrane, receptor, tight junction, transmembrane